Reaction: Man-alpha(1-6)Man (MNXM164902) + GlcNAc-beta(1-4)GlcNAc-peptide (MNXM167804) = Man-alpha(1-6)Man-beta(1-4)GlcNAc-beta(1-4)GlcNAc-peptide (MNXM168285) + H2O (WATER)
Not balanced or not checked.
Compounds:
- Man-alpha(1-6)Man (MNXM164902; sabiorkM:28671)
- GlcNAc-beta(1-4)GlcNAc-peptide (MNXM167804; sabiorkM:28674)
- Man-alpha(1-6)Man-beta(1-4)GlcNAc-beta(1-4)GlcNAc-peptide (MNXM168285; sabiorkM:28675)
- H2O (WATER; mnx:WATER), H2O, charge 0, SMILES [H]O[H]

The same reaction in each source database:
- SABIO-RK: H2O + Man-alpha(1-6)Man-beta(1-4)GlcNAc-beta(1-4)GlcNAc-peptide = Man-alpha(1-6)Man + GlcNAc-beta(1-4)GlcNAc-peptide

Names: mannosylglycoprotein endo-beta-mannosidase
EC numbers: 3.2.1.152 (mannosylglycoprotein endo-beta-mannosidase)
Source identifiers: SABIO-RK 13308
MetaNetX MNXR131933
